Pathway figure: Kinomic profiling of IgA1-secreting cells from healthy control subjects (HC) and IgA nephropathy (IgAN) patients stimulated with interleukin-6 (IL-6) with or without the AZD1480 inhibitor
Paper: Inhibition of STAT3 Signaling Reduces IgA1 Autoantigen Production in IgA Nephropathy. Koshi Yamada, et al. Kidney Int Rep. 2017 Nov;2(6):1194-1207. PMC5733772, F7

Caption: Kinomic profiling of IgA1-secreting cells from healthy control subjects (HC) and IgA nephropathy (IgAN) patients stimulated with interleukin-6 (IL-6) with or without the AZD1480 inhibitor. Direct interaction mapping using GeneGo MetaCore of phosphopeptides that were significantly inhibited by AZD1480-treated lysate from IgA1-secreting cells derived from peripheral blood mononuclear cells from patients with IgAN but not those from HCs, after IL-6 stimulation. In addition, a Build a Network modeling tool was used to generate likely interactions that link uploaded objects (significant phosphopeptides inhibited in the cell lysate from IgAN patients) similar to the known pathway models. Pathways representing vascular endothelial growth factor receptor (VEGFR) and STAT signaling axes were found and are displayed as the networks Signal transduction VEGF, STAT3 signaling (red circles).
